Relations of Homo sapiens DCAF4L2 in Comparative Toxicogenomics Database, through Pathway Commons
Gene-to-gene relations here were derived automatically, often by joining two papers through a shared chemical. They need not mean that one gene acts on the other.

DCAF4L2 is affected by CGP 52608 [PMID 28238834]; benzo[a]pyrene [PMID 27901495]; bisphenol A [PMID 31601247]; disodium selenite [PMID 18175754]; fulvestrant [PMID 31601247]; valproic acid [PMID 37505509].
DCAF4L2 is in a complex with RORA.